ELK3 (ETS transcription factor ELK3)
Homo sapiens, OmniPath curated transcription factor targets

Targets, with the resources that list them (2):
- FOS (Fos proto-oncogene, AP-1 transcription factor subunit): CollecTRI, DoRothEA, DoRothEA-A, ExTRI, FANTOM4, HTRI, HTRIdb, NTNU.Curated, RegNetwork, TRED; PMID 15548518, 15684718, 23063436, 7958835
- MYH6 (myosin heavy chain 6): CollecTRI, DoRothEA, ExTRI, SIGNOR, TRRUST; PMID 12933792
